A drug group

## Class
* Antineoplastic
* DG01918  Tyrosine kinase inhibitor
* DG01917  Receptor tyrosine kinase inhibitor

Name of this drug group: Toceranib
KEGG drug group DG01363

## Members
* D08503  Toceranib (USAN)
* D08544  Toceranib phosphate (USAN)
